MNXR206092: reaction in the MetaNetX namespace

Reaction: H(+) [side 1] + ADP [side 1] + Morphine-3-glucuronide [side 1] + phosphate [side 1] = ATP [side 1] + Morphine-3-glucuronide [side 2] + H2O [side 1]
Mass and charge balanced. Transport between compartments.

The same reaction in each source database:
- VMH MRPHN_3GLCabc: Water [cytosol] + ATP [cytosol] + Morphine 3-Glucuronide [extracellular] => h [cytosol] + ADP [cytosol] + hydrogenphosphate [cytosol] + Morphine 3-Glucuronide [cytosol]
